MNXR202862: reaction in the MetaNetX namespace

Reaction: NADH (MNXM10) + 3-oxooctadecanoyl-CoA (MNXM1104572) + H(+) (MNXM1) = (3R)-hydroxyoctadecanoyl-CoA (MNXM1363899) + NAD(+) (MNXM8)
Mass and charge balanced.

The same reaction in each source database:
- Rhea 78607: (3R)-hydroxyoctadecanoyl-CoA + NAD(+) = 3-oxooctadecanoyl-CoA + NADH + H(+)
